a 3'-end 2'-deoxyribonucleotide-(2,3-dehydro-2,3-deoxyribose 5'-phosphate)-DNA (cpd43091) in ModelSEED biochemistry

Formed in:
- 2'-deoxyribonucleotide-(2'-deoxyribose 5'-phosphate)-2'-deoxyribonucleotide-DNA <=> H+ + a 5'-end 5'-monophospho-2'-deoxyribonucleoside-DNA + a 3'-end 2'-deoxyribonucleotide-(2,3-dehydro-2,3-deoxyribose 5'-phosphate)-DNA (rxn56120)
Consumed in:
- H2O + a 3'-end 2'-deoxyribonucleotide-(2,3-dehydro-2,3-deoxyribose 5'-phosphate)-DNA <=> H+ + (2E,4S)-4,5-dihydroxypent-2-enal + a 3'end (2'-deoxyribonucleotide 3'-phosphate)-DNA (rxn55941)